Organism: Homo sapiens

Regulation collected from pathway and interaction resources:
- AR (Androgen receptor) regulates transcription of [this gene product] [HTRIdb; PMID 20610535]
- FOXP3 (Forkhead box protein P3) regulates transcription of [this gene product] [HTRIdb; PMID 20554955]
- Binding partners, no direction known: OTOF [SPIKE; PMID 18772196]

Intercellular roles and location: intracellular, plasma membrane

Target: RAB8B
Identifier: Q92930
Protein name: Ras-related protein Rab-8B